Kinetic measurements of one enzymatic reaction
Azospirillum brasilense: L-arabinose 1-dehydrogenase [NAD(P)+] (EC 1.1.1.376), araA (Q53TZ2). Source: Cloning, expression, and characterization of bacterial L-arabinose 1-dehydrogenase involved in an alternative pathway of L-arabinose metabolism (PMID 16326697).
  - forward direction; rate law Michaelis-Menten; pH 9, 30 °C; Vmax 0.0004167 ± 3.333e-06 katal g^-1, kcat/Km(L-Arabinose) 1.343e+04 ± 283.3 M^-1 s^-1, concentration(NAD+) 0.001 M, kcat 19 ± 1.667 s^-1, concentration(L-Arabinose) 0.0001 to 0.005 M, Km(L-Arabinose) 0.00141 ± 0.00016 M
  - forward direction; rate law Michaelis-Menten; recombinant; pH 9, 30 °C; kcat/Km(L-Arabinose) 7783 ± 166.7 M^-1 s^-1, concentration(L-Arabinose) 0.0001 to 0.001 M, Vmax 0.0002483 ± 1.667e-06 katal g^-1, kcat 6.1 ± 0.25 s^-1, Km(L-Arabinose) 0.000785 ± 4.8e-05 M, concentration(NAD+) 0.001 M
  - forward direction; rate law Michaelis-Menten; pH 9, 30 °C; Km(NAD+) 5.3e-05 ± 2e-05 M
Caulobacter vibrioides: D-xylose 1-dehydrogenase (EC 1.1.1.175), xylB (B8H1Z0). Source: Genetic analysis of a novel pathway for D-xylose metabolism in Caulobacter crescentus (PMID 17172333).
  - forward direction; recombinant; pH 8; concentration(NAD+) 0.004 M, concentration(L-Arabinose) 0.0001 to 0.5 M, Vmax 0.0003417 mol s^-1 g^-1, Km(L-Arabinose) 0.166 M

Reaction: NAD+ + L-Arabinose <-> NADH + H+ + L-Arabinono-1,4-lactone (SABIO-RK)